ARIH2 (Homo sapiens): relations recorded in Comparative Toxicogenomics Database
This database curates links between chemicals and genes. Its gene-to-gene pairs are inferred by rule, often only because both genes are linked to the same chemical, so the cited papers may not show a direct effect.

ARIH2 has its expression controlled by INS [PMID 28628672].
ARIH2 is affected by 14-Deoxy-11,12-didehydroandrographolide [PMID 22101062]; 3-isobutyl-1-methyl-7H-xanthine [PMID 28628672]; 4,4'-sulfonyldiphenol [PMID 28628672]; Arsenic [PMID 18414638]; Resveratrol [PMID 23557933]; acrolein [PMID 32699268]; alpha-pinene [PMID 32699268]; benzo[a]pyrene [PMID 26238291, 27901495]; bisphenol A [PMID 21786754, 25181051, 28628672, 30903817, 31601247]; bisphenol F [PMID 31601247]; carbamazepine [PMID 25979313]; cisplatin [PMID 27392435]; cyclosporin A [PMID 20106945]; deguelin [PMID 33512557]; dexamethasone [PMID 28628672]; disodium selenite [PMID 18175754]; folic acid [PMID 21867686]; fulvestrant [PMID 31601247]; hydralazine [PMID 17183730]; indometacin [PMID 28628672]; methyl methanesulfonate [PMID 23649840]; ozone [PMID 32699268]; paracetamol [PMID 29067470]; perfluorononanoic acid [PMID 32588087]; silicon dioxide [PMID 23806026, 25351596].
ARIH2 is affected by tunicamycin [PMID 29453283]; valproic acid [PMID 17183730, 23179753, 25192806, 25979313, 29154799]; volatile organic compound [PMID 32699268].